Enzyme: 4-methylaminobutanoate oxidase (formaldehyde-forming)
EC 1.5.3.19
Class: Oxidoreductases > Acting on the CH-NH group of donors > With oxygen as acceptor
Systematic name: 4-methylaminobutanoate:oxygen oxidoreductase (formaldehyde-forming)
Also called: mabO (gene name)

Reaction:
- 4-methylaminobutanoate + O2 + H2O = 4-aminobutanoate + formaldehyde + H2O2

Reactions in KEGG:
- 4-Methylaminobutyrate + Oxygen + H2O <=> 4-Aminobutanoate + Formaldehyde + Hydrogen peroxide (R10102)

Substrates:
- 4-methylaminobutanoate; O2; H2O

Products:
- 4-aminobutanoate; formaldehyde; H2O2

Pathways:
- Nicotinate and nicotinamide metabolism (map00760)
- Microbial metabolism in diverse environments (map01120)

Comment:
- A flavoprotein (FAD). In the enzyme from the soil bacterium Arthrobacter nicotinovorans the cofactor is covalently bound. Participates in the nicotine degradation pathway of this organism.

Orthologs:
- 4-methylaminobutanoate oxidase (formaldehyde-forming) (mabO, K19191)

History:
- EC 1.5.3.19 created 2012

References:
- Chiribau CB et al. A novel gamma-N-methylaminobutyrate demethylating oxidase involved in catabolism of the tobacco alkaloid nicotine by Arthrobacter nicotinovorans pAO1. Eur J Biochem 271:4677-84 (2004) PMID:15606755
